Hydroxymercuribenzoates
organism not stated, Comparative Toxicogenomics Database, MeSH D006902

Hydroxymercuribenzoates results in decreased activity of:
- PON1 (PMID 12934671)

Interactions in context:
- Hydroxymercuribenzoates results in decreased activity of [RBX1 protein binds to CUL1 protein binds to SKP1 protein binds to BTRC protein] (PMID 10748083)
- [Hydroxymercuribenzoates results in decreased activity of [RBX1 protein binds to CUL1 protein binds to SKP1 protein binds to BTRC protein]] which results in decreased ubiquitination of NFKBIA protein (PMID 10748083)
- Hydroxymercuribenzoates results in decreased activity of [RBX1 protein binds to CUL1 protein] (PMID 10748083)
- 9,11-linoleic acid inhibits the reaction [Hydroxymercuribenzoates results in decreased activity of PON1] (PMID 12934671)
- trans-10,cis-12-conjugated linoleic acid inhibits the reaction [Hydroxymercuribenzoates results in decreased activity of PON1] (PMID 12934671)
